Text mining of the figure suggests these Homo sapiens genes: C5, TLR2, TLR1, CXCR4, TLR4, NLRP3, IL1B, GSK3B
Text mining of the figure suggests these Mus musculus genes: Tlr2, Tlr1, Cxcr4, Nlrp3, Gsk3b

Caption: P. gingivalis interacts with the TLR2/1 receptor complex, whereas it evades or antagonizes TLR4 by expressing atypical lipopolysaccharide structures (with non-phosphorylated tetra-acylated lipid A or mono-phosphorylated tetra-acylated lipid A, respectively). The TLR2 response is proactively modified through crosstalk with other receptors that are under P. gingivalis control, C5aR and CXCR4. P. gingivalis induces C5aR activation by virtue of its Arg-specific gingipains (HRgpA and RgpB) which attack C5 and release biologically active C5a. C5a stimulates Gαi-dependent intracellular Ca2+signaling which synergistically enhances the otherwise weak cAMP responses induced by TLR2 activation alone. Maximal cAMP induction is achieved through the participation of CXCR4, which is activated directly by the pathogen’s FimA fimbriae and coassociates with both TLR2 and C5aR in lipid rafts. The ensuing activation of the cAMP-dependent protein kinase A (PKA) pathway inactivates glycogen synthase kinase-3β (GSK3β) and impairs the inducible nitrogen synthase (iNOS)-dependent killing of the pathogen in macrophages. The expression of evasive or antagonistic lipid A moreover allows internalized P. gingivalis (possibly entering via complement receptor 3 [CR3] which promotes its intracellular survival) to prevent caspase 11–dependent non-canonical activation of the inflammasome. This mechanism is normally triggered by LPS of intracellular gram-negative bacteria and leads to pyroptosis, a proinflammatory mode of lytic cell death that protects the host against bacterial infection. P. gingivalis also inhibits F. nucleatum-induced NLRP3 inflammasome activation and cytokine secretion by inhibiting its endocytosis, although it is uncertain whether this is mediated by extracellular or intracellular P. gingivalis.
Paper: Polymicrobial synergy and dysbiosis in inflammatory disease. Richard J. Lamont, et al. Trends Mol Med. ;21(3):172-183. PMC4352384, F6
Pathway figure: Polymicrobial synergy and dysbiosis in inflammatory disease
